# Fos (Fos proto-oncogene, AP-1 transcription factor subunit)

Organism: Mus musculus
Source: TRRUST v2
Content: regulatory links found by sentence-based text mining and checked by hand

Activated targets (16):
- Src (src proto-oncogene, non-receptor tyrosine kinase): PMID 15541355
- Ngf (nerve growth factor): PMID 10940355, 7869421, 2111020
- Srr (serine racemase): PMID 15681805
- Nos2 (nitric oxide synthase 2, inducible): PMID 14565925, 7508407
- Ppp1r3b (protein phosphatase 1, regulatory subunit 3B): PMID 11123319
- Tpsab1 (tryptase alpha/beta 1): PMID 16730810
- Il27 (interleukin 27): PMID 21482740
- Srxn1 (sulfiredoxin 1 homolog (S. cerevisiae)): PMID 18761713
- Ifne (interferon epsilon): PMID 15217985
- Penk (preproenkephalin): PMID 2512642
- Il2 (interleukin 2): PMID 1305903, 8092900, 1737937
- Tgfb1 (transforming growth factor, beta 1): PMID 16637060
- Nefl (neurofilament, light polypeptide): PMID 8180132
- Nr3c1 (nuclear receptor subfamily 3, group C, member 1): PMID 9657066
- Nacc1 (nucleus accumbens associated 1, BEN and BTB (POZ) domain containing): PMID 14521994
- Krt18 (keratin 18): PMID 1696235

Repressed targets (7):
- Crh (corticotropin releasing hormone): PMID 10517666
- Fos (Fos proto-oncogene, AP-1 transcription factor subunit): PMID 1900040, 1482049
- Gnrh1 (gonadotropin releasing hormone 1): PMID 9795199
- Mmp9 (matrix metallopeptidase 9): PMID 22858579
- Nfe2l2 (nuclear factor, erythroid derived 2, like 2): PMID 19671797
- Spi1 (Spi-1 proto-oncogene): PMID 9988737
- Tff2 (trefoil factor 2 (spasmolytic protein 1)): PMID 19541923

Targets, direction not stated (33):
- Acp5 (acid phosphatase 5, tartrate resistant): PMID 15073183
- Egr1 (early growth response 1): PMID 3140220
- Bdnf (brain derived neurotrophic factor): PMID 11925568
- Mapk8 (mitogen-activated protein kinase 8): PMID 9746785
- Pdpn (podoplanin): PMID 18757399
- Stim1 (stromal interaction molecule 1): PMID 25016017
- Cxcl15 (C-X-C motif chemokine ligand 15): PMID 12218154
- Pomc (pro-opiomelanocortin-alpha): PMID 1663213
- Tslp (thymic stromal lymphopoietin): PMID 22284418
- Fam89b (family with sequence similarity 89, member B): PMID 12379279
- Ccl5 (C-C motif chemokine ligand 5): PMID 19828633
- Jun (Jun proto-oncogene, AP-1 transcription factor subunit): PMID 12181441, 22001392
- Trp53 (transformation related protein 53): PMID 10082525, 10348347
- Il1rl1 (interleukin 1 receptor-like 1): PMID 10208434
- Igk (immunoglobulin kappa chain complex): PMID 7816634
- H2-K1 (histocompatibility 2, K1, K region): PMID 2978263
- Tinagl1 (tubulointerstitial nephritis antigen-like 1): PMID 21810604
- Plau (plasminogen activator, urokinase): PMID 15558021
- Nfatc1 (nuclear factor of activated T cells, cytoplasmic, calcineurin dependent 1): PMID 15073183
- Grik2 (glutamate receptor, ionotropic, kainate 2 (beta 2)): PMID 11925568
- Bmp2 (bone morphogenetic protein 2): PMID 18495116
- Gria1 (glutamate receptor, ionotropic, AMPA1 (alpha 1)): PMID 18292343
- Mmp2 (matrix metallopeptidase 2): PMID 16258061
- Wee1 (WEE 1 homolog 1 (S. pombe)): PMID 11500387
- Il6 (interleukin 6): PMID 20351184
- Socs3 (suppressor of cytokine signaling 3): PMID 17947670, 18571793
- Star (steroidogenic acute regulatory protein): PMID 14673133
- Hmgcr (3-hydroxy-3-methylglutaryl-Coenzyme A reductase): PMID 19095962
- Mt1 (metallothionein 1): PMID 14627804
- Nck2 (non-catalytic region of tyrosine kinase adaptor protein 2): PMID 11514578
- Slc10a2 (solute carrier family 10, member 2): PMID 24309182
- Csf3 (colony stimulating factor 3 (granulocyte)): PMID 22284418
- Dcstamp (dendrocyte expressed seven transmembrane protein): PMID 17402846
